RHEA:74979: (3R)-3-isocyanylbutanoate + ATP + H(+) = (3R)-3-isocyanylbutanoyl-AMP + diphosphate

Left side:
- (3R)-3-isocyanylbutanoate: CHEBI:193085; formula C5H6NO2, charge -1; SMILES [C-]#[N+][C@H](C)CC(=O)[O-]
- ATP [ATP(4−)]: CHEBI:30616; formula C10H12N5O13P3, charge -4; SMILES Nc1ncnc2c1ncn2[C@@H]1O[C@H](COP(=O)([O-])OP(=O)([O-])OP(=O)([O-])[O-])[C@@H](O)[C@H]1O
- H(+) [hydron]: CHEBI:15378; formula H, charge 1; SMILES [H+]
Right side:
- (3R)-3-isocyanylbutanoyl-AMP [(3R)-3-isocyanylbutanoyl-AMP(1−)]: CHEBI:194101; formula C15H18N6O8P, charge -1; SMILES [C-]#[N+][C@H](C)CC(=O)OP(=O)([O-])OC[C@H]1O[C@@H](n2cnc3c(N)ncnc32)[C@H](O)[C@@H]1O
- diphosphate [diphosphate(3−)]: CHEBI:33019; formula HO7P2, charge -3; SMILES O=P([O-])([O-])OP(=O)([O-])O
Reaction SMILES (left to right): [C-]#[N+][C@H](C)CC(=O)[O-].NC1=NC=NC2=C1N=CN2[C@@H]1O[C@H](COP(=O)([O-])OP(=O)([O-])OP(=O)([O-])[O-])[C@@H](O)[C@H]1O.[H+]>>[C-]#[N+][C@H](C)CC(=O)OP(=O)([O-])OC[C@H]1O[C@@H](N2C=NC3=C2N=CN=C3N)[C@H](O)[C@@H]1O.O=P([O-])([O-])OP(=O)([O-])O
Status: approved, chemically balanced.
Cross-references: MetaCyc RXN-22669
Comment: RHEA:74979 part of RHEA:74959
Specific form of: a (3R)-3-isocyanyl-fatty acid + ATP + H(+) = a (3R)-3-isocyanyl-fatty acyl-AMP + diphosphate (RHEA:74967)

Enzymes curated in Swiss-Prot (1 proteins, 1 organisms):
- Streptomyces coeruleorubidus: scoC, Fatty acid--[acyl-carrier-protein] ligase ScoC (P0DX14; physiological direction left-to-right; curator inference; PMID:29906336)

Literature: PMID:29906336
